Drug: Olmutinib (USAN/INN)
KEGG drug D10859

Properties
* Formula: C26H26N6O2S
* Exact mass: 486.1838
* Mol weight: 486.59

Efficacy
* Antineoplastic, Receptor tyrosine kinase inhibitor

Targets
* EGFR

Pathways of the targets
* MAPK signaling pathway (hsa04010)
* ErbB signaling pathway (hsa04012)
* Pathways in cancer (hsa05200)

Class
* Antineoplastic
* DG01918  Tyrosine kinase inhibitor
* DG01917  Receptor tyrosine kinase inhibitor
* DG03162  EGFR inhibitor

Classification
* Anatomical Therapeutic Chemical (ATC) classification > L ANTINEOPLASTIC AND IMMUNOMODULATING AGENTS > L01 ANTINEOPLASTIC AGENTS > L01E PROTEIN KINASE INHIBITORS > L01EB Epidermal growth factor receptor (EGFR) tyrosine kinase inhibitors > L01EB06 Olmutinib
* Drug groups > Antineoplastic > DG01918  Tyrosine kinase inhibitor > DG01917  Receptor tyrosine kinase inhibitor > DG03162  EGFR inhibitor > DG02916  Olmutinib
* Target-based classification of drugs > Protein kinases > Receptor tyrosine kinases (RTK) > EGFR family > EGFR

Comment
* ATC code: L01EB06
* Chemical structure group: DG02916

Cross-references
* CAS: 1353550-13-6
* PubChem: 319902659
